DLST (Homo sapiens): relations recorded in Comparative Toxicogenomics Database
Pathway Commons computed the links between genes from records about chemicals. Many just mean that two genes share a chemical or a treatment in the cited papers.

DLST has its expression controlled by PPARA [PMID 19710929].
DLST has its state changed by AQP7 [PMID 11972053, 32406909]; AQP9 [PMID 11972053, 19341753, 32406909]; AS3MT [PMID 28537708, 32406909]; CTSL [PMID 23968587, 32406909]; GSTO1 [PMID 16930657, 32406909]; PNP [PMID 12928150, 19248796, 32406909]; SLCO1B1 [PMID 16479312, 32406909].
DLST is affected by 17beta-hydroxy-17-methylestra-4,9,11-trien-3-one [PMID 17220478]; 2,2',4,4'-Tetrabromodiphenyl ether [PMID 31675489]; 2,4,6-tribromophenol [PMID 31675489]; 2-methylcholine [PMID 21179406]; 4,4'-sulfonyldiphenol [PMID 31121516, 31945527, 34186270]; 5-methyl-4-oxido-2-pyrazin-4-iumcarboxylic acid [PMID 25352640]; Bisphenol B [PMID 34186270]; CGP 52608 [PMID 28238834]; Cuprizon [PMID 34122009]; Vitamin E [PMID 19244175]; acetylsalicylic acid [PMID 11906190]; all-trans-retinoic acid [PMID 15982314]; arsenite(3-) [PMID 32406909]; atrazine [PMID 22378314]; benzo[a]pyrene [PMID 22316170]; bisphenol A [PMID 31675489, 34186270, 37567409]; bisphenol F [PMID 34186270]; butanal [PMID 26079696]; cannabidiol [PMID 34122009]; clozapine [PMID 34122009]; decabromodiphenyl ether [PMID 31675489]; isotretinoin [PMID 15982314]; ivermectin [PMID 32959892]; perfluorooctanoic acid [PMID 26879310]; phenobarbital [PMID 35881160].
DLST is affected by pirinixic acid [PMID 19710929]; valproic acid [PMID 24935251].
DLST is in a complex with G3BP1; NDRG1; RORA.